MNXR176088: [heparan sulfate]-uronosyl-2-O-sulfotransferase

Reaction: adenosine 3',5'-bisphosphate + Heparan-sulfate-L-IdoA-2S = 3'-phosphoadenylyl sulfate + Heparan-sulfate-L-iduronate
Not balanced or not checked.
Compounds:
- adenosine 3',5'-bisphosphate (MNXM1103458; chebi:58343), C10H11N5O10P2, charge -4, SMILES NC1=NC=NC2=C1N=CN2[C@@H]1O[C@H](COP(=O)([O-])[O-])[C@@H](OP(=O)([O-])[O-])[C@H]1O
- Heparan-sulfate-L-IdoA-2S (MNXM741648; seedM:cpd27242), C68H98N4O61S2*3, charge -5, SMILES [*][NH2+][C@@H](CO[C@@H]1OC[C@@H](O[C@@H]2O[C@H](CO)[C@H](O)[C@H](O[C@@H]3O[C@H](CO)[C@H](O)[C@H](O[C@@H]4O[C@H](C(=O)[O-])[C@@H](O[C@H]5O[C@H](CO)[C@@H](O[C@H]6O[C@@H](C(=O)[O-])[C@@H](O[C@H]7O[C@H](CO)[C@@H](O[C@H]8O[C@H](C(=O)[O-])[C@@H](O[C@H]9O[C@H](CO)[C@@H](O[C@H]%10O[C@@H](C(=O)[O-])[C@@H](O[*])[C@H](O)[C@H]%10OS(=O)(=O)[O-])[C@H](O)[C@H]9NC(C)=O)[C@H](O)[C@H]8O)[C@H](O)[C@H]7NC(C)=O)[C@H](O)[C@H]6OS(=O)(=O)[O-])[C@H](O)[C@H]5NC(C)=O)[C@H](O)[C@H]4O)[C@H]3O)[C@H]2O)[C@H](O)[C@H]1O)C([*])=O
- 3'-phosphoadenylyl sulfate (MNXM1104555; chebi:58339), C10H11N5O13P2S, charge -4, SMILES NC1=NC=NC2=C1N=CN2[C@@H]1O[C@H](COP(=O)([O-])OS(=O)(=O)[O-])[C@@H](OP(=O)([O-])[O-])[C@H]1O
- Heparan-sulfate-L-iduronate (MNXM730872; seedM:cpd27243), C68H100N4O55*3, charge -3, SMILES [*][NH2+][C@@H](CO[C@@H]1OC[C@@H](O[C@@H]2O[C@H](CO)[C@H](O)[C@H](O[C@@H]3O[C@H](CO)[C@H](O)[C@H](O[C@@H]4O[C@H](C(=O)[O-])[C@@H](O[C@H]5O[C@H](CO)[C@@H](O[C@H]6O[C@@H](C(=O)[O-])[C@@H](O[C@H]7O[C@H](CO)[C@@H](OC8O[C@H](C(=O)[O-])[C@@H](OC9O[C@H](CO)[C@@H](OC%10O[C@@H](C(=O)[O-])[C@@H](O[*])[C@H](O)[C@H]%10O)[C@H](O)[C@H]9NC(C)=O)[C@H](O)[C@H]8O)[C@H](O)[C@H]7NC(C)=O)[C@H](O)[C@H]6O)[C@H](O)[C@H]5NC(C)=O)[C@H](O)[C@H]4O)[C@H]3O)[C@H]2O)[C@H](O)[C@H]1O)C([*])=O
EC numbers: 2.8.2.-

The same reaction in each source database:
- ModelSEED rxn21943 ([heparan sulfate]-uronosyl-2-O-sulfotransferase; RXN-11558.c): 3-phosphoadenylylsulfate + Heparan-sulfate-L-iduronate = Adenosine 3-5-bisphosphate + H+ + Heparan-sulfate-L-IdoA-2S
- ModelSEED rxn21944 ([heparan sulfate]-uronosyl-2-O-sulfotransferase; RXN-11558.g): 3-phosphoadenylylsulfate + Heparan-sulfate-L-iduronate = Adenosine 3-5-bisphosphate + H+ + Heparan-sulfate-L-IdoA-2S
